Xanthophore differentiation enabled by pax3a Drer
GO-CAM causal activity model. Organism: Danio rerio.

Activities:
1. activity of pax3a [mutant phenotype: PMID 37823232]
   is causally upstream of or within pigment cell differentiation [mutant phenotype: PMID 37823232]

Gene products: pax3a